One subsystem of iEC55989_1330, a genome-scale metabolic model of Escherichia coli 55989: 22 reactions and 32 genes.

1. Enolase, EC 4.2.1.11
   D-Glycerate 2-phosphate <=> H2O + Phosphoenolpyruvate  (cytosol)
   Genes: eno
   Rhea 10166, 10165; KEGG R00658; MetaNetX MNXR97932

2. Pyruvate kinase, EC 2.7.1.40
   ADP + H+ + Phosphoenolpyruvate => ATP + Pyruvate  (cytosol)
   Genes: pykA or pykF
   Rhea 18160, 18159; KEGG R00200; MetaNetX MNXR103371

3. Pyruvate dehydrogenase, EC 1.8.1.4, 1.2.1.51, 1.2.4.1, 2.3.1.12
   CoA + NAD+ + Pyruvate => Acetyl-CoA + CO2 + NADH  (cytosol)
   Genes: aceE and aceF and lpd
   Rhea 28043, 28045; KEGG R00209; MetaNetX MNXR102425

4. Phosphoenolpyruvate synthase, EC 2.7.9.2
   ATP + H2O + Pyruvate => AMP + 2 H+ + Phosphoenolpyruvate + Phosphate  (cytosol)
   Genes: pps
   Rhea 11364, 11367; KEGG R00199; MetaNetX MNXR103140

5. Glucose-1-phosphatase, EC 3.1.3.10
   D-Glucose 1-phosphate + H2O => D-Glucose + Phosphate  (periplasm)
   Genes: agp
   Rhea 19933, 19936; KEGG R00304; MetaNetX MNXR99844

6. Phosphoglycerate mutase, EC 5.4.2.1, 5.4.2.11, 5.4.2.12
   D-Glycerate 2-phosphate <=> 3-Phospho-D-glycerate  (cytosol)
   Genes: gpmI or ytjC or gpmA
   Rhea 15902, 15903; KEGG R01518; MetaNetX MNXR102547

7. Phosphoglycerate kinase, EC 2.7.2.3
   3-Phospho-D-glycerate + ATP <=> 3-Phospho-D-glyceroyl phosphate + ADP  (cytosol)
   Genes: pgk
   Rhea 14801, 14804; KEGG R01512; MetaNetX MNXR102538

8. Glyceraldehyde-3-phosphate dehydrogenase, EC 1.2.1.12, 1.2.1.59
   Glyceraldehyde 3-phosphate + NAD+ + Phosphate <=> 3-Phospho-D-glyceroyl phosphate + H+ + NADH  (cytosol)
   Genes: gapA
   Rhea 10303, 10300; KEGG R01061; MetaNetX MNXR100040

9. Fructose 6-phosphate aldolase, EC 4.1.2
   D-Fructose 6-phosphate <=> Dihydroxyacetone + Glyceraldehyde 3-phosphate  (cytosol)
   Genes: fsaA or fsaB
   Rhea 28002, 28003; MetaNetX MNXR99075

10. Fructose-bisphosphate aldolase, EC 4.1.2.13
   D-Fructose 1,6-bisphosphate <=> Dihydroxyacetone phosphate + Glyceraldehyde 3-phosphate  (cytosol)
   Genes: fbaB or ydjI or fbaA
   Rhea 14729, 14732; KEGG R01068; MetaNetX MNXR99459

11. Triose-phosphate isomerase, EC 5.3.1.1
   Dihydroxyacetone phosphate <=> Glyceraldehyde 3-phosphate  (cytosol)
   Genes: tpiA
   Rhea 18587, 18588; KEGG R01015; MetaNetX MNXR104918

12. Glucose-6-phosphate phosphatase, EC 3.1.3.9, 3.1.3.58
   D-Glucose 6-phosphate + H2O => D-Glucose + Phosphate  (cytosol)
   Genes: ybiV
   Rhea 16691, 16689; KEGG R00303; MetaNetX MNXR99912

13. Hexokinase (D-glucose:ATP), EC 2.7.1.1, 2.7.1.2
   ATP + D-Glucose => ADP + D-Glucose 6-phosphate + H+  (cytosol)
   Genes: glk
   Rhea 17827, 17828; KEGG R00299; MetaNetX MNXR100612

14. Glucose-6-phosphate isomerase, EC 5.3.1.9
   D-Glucose 6-phosphate <=> D-Fructose 6-phosphate  (cytosol)
   Genes: pgi
   MetaNetX MNXR102535

15. Phosphofructokinase, EC 2.7.1.11
   ATP + D-Fructose 6-phosphate => ADP + D-Fructose 1,6-bisphosphate + H+  (cytosol)
   Genes: pfkA or pfkB
   Rhea 16111, 16109; MetaNetX MNXR102507

16. Fructose-bisphosphatase, EC 3.1.3.11
   D-Fructose 1,6-bisphosphate + H2O => D-Fructose 6-phosphate + Phosphate  (cytosol)
   Genes: glpX or fbp or yggF
   Rhea 11067, 11065; MetaNetX MNXR99465

17. 1,4-alpha-glucan branching enzyme (glycogen -> bglycogen), EC 2.4.1.18
   Glycogen => Branching glycogen  (cytosol)
   Genes: glgB
   MetaNetX MNXR100155

18. Glycogen phosphorylase, EC 2.4.1.1
   Branching glycogen + Phosphate => D-Glucose 1-phosphate  (cytosol)
   Genes: malP
   MetaNetX MNXR100215

19. Glucose-1-phosphate adenylyltransferase, EC 2.7.7.27
   ATP + D-Glucose 1-phosphate + H+ => ADPglucose + Diphosphate  (cytosol)
   Genes: glgC
   Rhea 12122, 12121; KEGG R00948; MetaNetX MNXR100243

20. Glycogen synthase (ADPGlc), EC 2.4.1.21
   ADPglucose => ADP + Glycogen + H+  (cytosol)
   Genes: glgA
   MetaNetX MNXR100223

21. Glycogen phosphorylase
   Glycogen + Phosphate => D-Glucose 1-phosphate  (cytosol)
   Genes: malP
   MetaNetX MNXR100214

22. Glycogen debranching enzyme (bglycogen -> glycogen), EC 2.4.1.18
   Branching glycogen => Glycogen  (cytosol)
   Genes: glgX
   MetaNetX MNXR100155

Genes: eno, fsaA, fsaB, agp, fbaB, ydjI, fbaA, ybiV, glgB, glpX, fbp, yggF, malP, glgA, glgX, gapA, glgC, glk, aceE, aceF, lpd, pgk, gpmI, ytjC, gpmA, pfkA, pfkB, pgi, pps, pykA, pykF, tpiA

Subsystem: Glycolysis/Gluconeogenesis